Pathway figure: Mechanisms whereby betaine inhibits IL-1B release
Paper: Betaine Inhibits Interleukin-1β Production and Release: Potential Mechanisms. Yaoyao Xia, et al. Front Immunol. 2018;9:2670. PMC6255979, F3

Caption: Mechanisms whereby betaine inhibits IL-1β release. (A) The activation of ATP-mediated P2X7R promotes IL-1β and caspase-1 localize to secretory lysosomes together with the lysosomal enzymes secretion. Mechanistically, the above process is associated with the P2X7R-induced K+ efflux, which enhances the activation of PLC, thus increasing intracellular Ca2+ concentration, enabling Ca2+-dependent PLA2 activation and promoting exocytosis of the IL-1β-containing lysosomes. Actually, PLA2 activity has been showed to be regulated by phosphorylation by ERK1/2 and ROS. Betaine inhibits IL-1β release via suppressing exocytosis of the IL-1β-containing lysosomes through reducing the activity of PLA2 by blocking the ERK1/2 signaling pathway and/or lowering the ROS level. (B) ATP-induced P2X7R activation promotes the C-terminal domain interacts with Src-K, phosphorylating the subsequent p38 MAPK, inducing acidic A-SMase delivers from the inner to the outer plasma membrane. Subsequently, A-SMase hydrolyzes sphingomyelin to generate ceramide, altering membrane fluidity, promoting the formation of plasma membrane blebs and resulting in shedding of IL-1β-containing microvesicles. And microvesicle shedding is preceded by flip of PS to the outer leaflet of the plasma membrane. Interestingly, A-SMase can be activated by proteolytic cleavage of pro-A-SMase by caspase-8 and caspase-7 or ROS. Betaine inhibits IL-1β release via blunting the IL-1β-containing microvesicle shedding by blocking the activation of A-SMase through inhibiting caspase-7/8 activation. (C) Betaine inhibits IL-1β release by restraining the IL-1β-containing microvesicle shedding by reducing ROS level. (D) IL-1β release is also involving exocytosis of exosomes; besides, MVBs formation and IL-1β and caspase-1 accumulation can be tightly modulated by inflammasome complex. Betaine lowers the release of IL-1β by inhibiting the formation of MVBs and exosomes via inhibiting the NLRP3 inflammasome activation. (E) Moreover, IL-1β is passively released alongside DAMPs following plasma membrane rupture. Betaine blunts the passive efflux of IL-1β through its effects on protecting cell membrane from external membrane-perturbing compounds-induced rupture. PLA2, phospholipase A2; ERK1/2, extracelluar signal-regulated kinase; A-SMase, acidic sphingomyelinase; ROS, reactive oxygen species; MVBs, multivesicular bodies.
